MIR191: innate immunity interactions
Curated in InnateDB. Organism: Homo sapiens.

EGR1 interacts with MIR191 (physical association; MIR191 dna). chromatin immunoprecipitation assay, lymphocyte, chronic myeloid leukemia cell line, PMID 20811575